A biochemical reaction

## Equation
Reduced coenzyme F420 + 2 Oxidized ferredoxin <=> Coenzyme F420 + 2 Reduced ferredoxin + 2 H+

## Compounds
  H+ (C00080, H)
  Reduced ferredoxin (C00138)
  Oxidized ferredoxin (C00139)
  Coenzyme F420 (C00876, C29H36N5O18P)
  Reduced coenzyme F420 (C01080, C29H38N5O18P)

## Substrate-product pairs
  Coenzyme F420 / Reduced coenzyme F420 (RC02628)

The reaction described above: coenzyme F420:ferredoxin oxidoreductase
KEGG reaction R10603

## Enzymes
  coenzyme F420 oxidoreductase (ferredoxin) (EC 1.5.7.2)

## Cross-references
  RHEA: 42327
